MNXR149921: Teasterone:brassinosteroid C3-oxidoreductase

Reaction: 3-dehydroteasterone = teasterone
Not balanced or not checked.
Compounds:
- 3-dehydroteasterone (MNXM734861; chebi:20000), C28H46O4, charge 0, SMILES CC(C)[C@H](C)[C@@H](O)[C@H](O)[C@@H](C)[C@H]1CC[C@H]2[C@@H]3CC(=O)[C@H]4CC(=O)CC[C@]4(C)[C@H]3CC[C@]12C
- teasterone (MNXM740746; chebi:26863), C28H48O4, charge 0, SMILES CC(C)[C@H](C)[C@@H](O)[C@H](O)[C@@H](C)[C@H]1CC[C@H]2[C@@H]3CC(=O)[C@H]4C[C@@H](O)CC[C@]4(C)[C@H]3CC[C@]12C
EC numbers: 1.14.-.-

The same reaction in each source database:
- ModelSEED rxn07277 (Teasterone:brassinosteroid C3-oxidoreductase; R07444): Teasterone = 2 H+ + 3-Dehydroteasterone
